iSynCJ816: Amino Acid Metabolism
Organism: Synechocystis sp. PCC 6803
3 reactions and 3 genes.
The model file names no subsystems; reactions are grouped by the subsystem or pathway that their identifiers have in BiGG, VMH, KEGG or MetaCyc, so a group may be only a fragment of its pathway.

1. PUTA3, EC 1.5.1.12, 1.2.1.88
   L-Glutamate 5-semialdehyde + H2O + NAD+ → L-Glutamate + 2 H+ + NADH  (cytosol)
   Genes: pruA [SGL_RS11170]

2. Ornithine transacetylase, EC 2.3.1.35
   N2-Acetyl-L-ornithine + L-Glutamate ⇌ N-Acetyl-L-glutamate + Ornithine  (cytosol)
   Genes: argJ [SGL_RS10330]

3. LL-diaminopimelate aminotransferase, EC 2.6.1.83
   LL-2,6-Diaminoheptanedioate + 2-Oxoglutarate → L-Glutamate + H2O + H+ + 2,3,4,5-Tetrahydrodipicolinate  (cytosol)
   Genes: SGL_RS15455